Organism: Helicobacter pylori (strain J99 / ATCC 700824) (Campylobacter pylori J99)

Sub-pathway: D-glyceraldehyde 3-phosphate and acetaldehyde from 2-deoxy-alpha-D-ribose 1-phosphate
Step 1 of 2: Phosphopentomutase, gene deoB (jhp_1105), UniProt Q9ZK37, EC 5.4.2.7
  2-deoxy-alpha-D-ribose 1-phosphate = 2-deoxy-D-ribose 5-phosphate [RHEA:27658]
  alpha-D-ribose 1-phosphate = D-ribose 5-phosphate [RHEA:18793]
  Cofactors: Mn(2+)
  Location: Cytoplasm
  Evidence for the pathway: by sequence model

Pathway: 2-deoxy-D-ribose 1-phosphate degradation (carbohydrate degradation) in Helicobacter pylori (strain J99 / ATCC 700824) (Campylobacter pylori J99).
